Organism: Pseudomonas aeruginosa PAO1
Location: Cytoplasmic
General function: choline catabolic process, glycine betaine catabolic process, proteolysis
Specific function: dipeptidase activity

## Gene Ontology
Function: dipeptidase activity
Process: choline catabolic process; glycine betaine catabolic process; proteolysis

Protein: hypothetical protein (PA5396)